MNXR110438: R06672

Reaction: Stealthin C = kinobscurinone
Not balanced or not checked.
Compounds:
- Stealthin C (MNXM1111617; keggC:C12392), C18H13NO4, charge 0, SMILES CC1=CC2=C(C(O)=C1)C1=C(C(=O)C3=C(O)C=CC=C3C1=O)C2N
- kinobscurinone (MNXM7468; chebi:31752), C18H10O5, charge 0, SMILES CC1=CC(O)=C2C(=C1)C(=O)C1=C2C(=O)C2=C(C1=O)C(O)=CC=C2

The same reaction in each source database:
- KEGG R06672: Kinobscurinone <=> Stealthin C
- ModelSEED rxn04507 (R06672): Kinobscurinone = Stealthin C
